Regulatory effect of ETS-1 related signaling pathway on tumor biological processes
ETS-1 in tumor immunology: implications for novel anti-cancer strategies. SiYu Wang, et al. Front Immunol. 2025;16(NA). PMC11965117, F2

The regulatory effect of ETS-1 related signaling pathway on tumor biological processes. This figure shows the role of ETS-1 in cell proliferation, cell migration, immune escape and angiogenesis through the three main signaling pathways of MAPK/ERK, PI3K/Akt and TGF-β
